Curated chemical-gene interactions, Comparative Toxicogenomics Database
Organism: Canis lupus familiaris

Interactions in context:
- the compound promotes the reaction [[KCNJ3 protein co-treated with KCNJ6 protein] results in increased transport of Potassium] (PMID 10666054)
- the compound results in increased phosphorylation of and results in increased activity of MAPK14 protein (PMID 9688607)

Effects on cell and tissue processes:
- [Polychlorinated Biphenyls affects acetylcholine biosynthetic process] which results in decreased abundance of the compound, in Brain (PMID 31195005)
- the compound affects regulation of blood pressure, in Blood Vessels (PMID 44456)
- the compound results in decreased regulation of blood pressure, in Cardiovascular System (PMID 3800058)
- Atropine inhibits the reaction [the compound results in decreased regulation of blood pressure], in Cardiovascular System (PMID 3800058)
- the compound affects regulation of heart rate, in Heart (PMID 3800058)
- Atropine inhibits the reaction [the compound affects regulation of heart rate], in Heart (PMID 3800058)
- the compound results in increased regulation of MAPK cascade, in Colon, Muscle, Smooth (PMID 9688607)
- the compound inhibits the reaction [Norepinephrine results in increased vasoconstriction], in Femoral Artery (PMID 3257364)
- Halothane inhibits the reaction [the compound inhibits the reaction [Norepinephrine results in increased vasoconstriction]], in Femoral Artery (PMID 3257364)
- 15-Hydroxy-11 alpha,9 alpha-(epoxymethano)prosta-5,13-dienoic Acid inhibits the reaction [the compound results in increased vasodilation], in Lung, Blood Vessels (PMID 8456993)
- the compound results in increased vasodilation, in Lung (PMID 10910494)
- the compound results in increased vasodilation, in Mesenteric Arteries (PMID 1539857)
- the compound results in increased vasodilation, in Coronary Vessels, Arteries (PMID 2450235)
- the compound results in increased vasodilation, in Coronary Vessels (PMID 17267746, 8712415)
- the compound results in increased vasodilation, in Lung, Blood Vessels (PMID 8456993)
- Propofol inhibits the reaction [the compound results in increased vasodilation], in Lung (PMID 10910494)
- Sevoflurane inhibits the reaction [the compound results in increased vasodilation], in Mesenteric Arteries (PMID 1539857)
- [Tretinoin results in increased susceptibility to the compound] which results in increased vasodilation, in Coronary Vessels (PMID 17267746)

Compound: Acetylcholine (MeSH D000109)
